MNXR122283: tetrathinate reductase (disproportionating)

Reaction: 2 PMF [side 1] + tetrathionate [side 1] + a reduced two electron carrier [side 2] = 2 PMF [side 2] + 2 thiosulfate [side 1] + Acceptor [side 2]
Not balanced or not checked. Transport between compartments.
Compounds:
- PMF (MNXM01; mnx:PMF), H, charge 1, SMILES [H+]
- tetrathionate (MNXM1781; chebi:15226), O6S4, charge -2, SMILES O=S(=O)([O-])SSS(=O)(=O)[O-]
- a reduced two electron carrier (MNXM36; metacycM:Donor-H2), H4*, charge 0, SMILES [H][*]([H])([H])[H]
- thiosulfate (MNXM1094289; chebi:33542), HO3S2, charge -1, SMILES [H]SS(=O)(=O)[O-]
- Acceptor (MNXM8975; keggC:C00028)
EC numbers: 1.21.99.M4

The same reaction in each source database:
- MetaCyc RXN-8358 (tetrathinate reductase (disproportionating)): 2 H+ [outside] + tetrathionate [outside] + a reduced two electron carrier [inside] <=> 2 thiosulfate [outside] + 2 H+ [inside] + an oxidized electron carrier [inside]
- ModelSEED rxn47978 (tetrathinate reductase (disproportionating)): 2 H+ [outside] + Tetrathionate [outside] + Donor-H2 [inside] = 2 H+ [inside] + 2 H2S2O3 [outside] + Acceptor [inside]
